Target of rapamycin (TOR) signaling
Bos taurus pathway, WikiPathways WP3256
This pathway was inferred from Homo sapiens pathway WP1471 with a 100.0% conversion rate.
Classified as: adenosine monophosphate-activated protein kinase (AMPK) signaling pathway; insulin signaling pathway; mTOR signaling pathway

TOR signaling is responsible for a cellular reaction towards nutrient and energy availability and hypoxia/stress. The mammalian Target Of Rapamycin (mTOR), a serine/threonine kinase, is the central regulator that consists in two different complexes: a rapamycin-sensitive complex (mTORC1) consisting of mTOR, Raptor and GbetaL that regulates mRNA translation, ribosome biogenesis and autophagy and a second rapamycin-insensitive complex (mTORC2) consisting of mTOR, Rictor GbetaL, Sin1 and Protor 1/2 that regulates survival and a cytoskeletal response.
TOR signaling is highly integrated in other signaling pathways that respond to external conditions, such as the insulin-signaling cascade and AMPK signaling.

Steps of the pathway (the order is not curated; it follows the arrows of the diagram):
1. [Insulin signaling] -> AKT1
2. AKT1 -| TSC2:TSC1 complex
3. AKT1 -| AKT1S1
4. AKT1 -> Survival
5. TSC2:TSC1 complex -| RHEB
6. RHEB -> MTOR
7. MTOR -| EIF4EBP1
8. EIF4EBP1 -| [mRNA translation]
9. AKT1S1 -| RPTOR:MLST8:MTOR complex
10. RPTOR:MLST8:MTOR complex -| ULK1
11. RPTOR:MLST8:MTOR complex -> RPS6KB1
12. RPTOR:MLST8:MTOR complex -> [Ribosome biogenesis]
13. RPS6KB1 -> [Autophagy]
14. RPS6KB1 -> [mRNA translation]
15. RPS6KB1 -| [Insulin signaling]
16. high AMP:ATP -> (PRKAB1, PRKAG3, PRKAB2, PRKAG1, PRKAA2, PRKAA1, PRKAG2)
17. Hypoxia -> DDIT4
18. RRAGC:RRAGD:RRAGB:RRAGA (LOC539009) complex -> RHEB (dashed line)
19. RRAGC:RRAGD:RRAGB:RRAGA (LOC539009) complex -> RPTOR
20. PRKAB1 -> TSC2:TSC1 complex
21. PRKAB1 -| RPTOR:MLST8:MTOR complex
22. DDIT4L -> TSC2:TSC1 complex
23. FKBP1A (LOC526524):Rapamycin complex -| RPTOR:MLST8:MTOR complex
24. MLST8:MTOR:MAPKAP1:RICTOR complex -> AKT1
25. MLST8:MTOR:MAPKAP1:RICTOR complex -> PRKCA
26. MLST8:MTOR:MAPKAP1:RICTOR complex -> RAC1
27. PRKCA -> ([Actin Organization], [Cytoskeletal dynamics])
28. ULK3 -> [Autophagy]
29. CDC42 -> ([Actin Organization], [Cytoskeletal dynamics])

Also drawn, without a connecting line: Amino acids; PRR5; PRR5L

Gene products (34): PRKAB1, PRKAG3, TSC2, PRKAB2, ULK1, MLST8, RRAGC, RAC1, DDIT4, CDC42, RHEB, PRKAG1, MTOR, PRR5, RPTOR, RRAGD, RPS6KB1, ULK3, RRAGB, PRKAA2, LOC539009, AKT1, LOC526524, ULK2, PRKAA1, DDIT4L, AKT1S1, PRR5L, TSC1, MAPKAP1, PRKCA, PRKAG2, EIF4EBP1, RICTOR

Small molecules: Amino acids, Rapamycin

Linked pathways: Ribosome biogenesis; Insulin signaling; mRNA translation; Actin Organization; Autophagy; Cytoskeletal dynamics
Diagram labels: Amino acid transporter; AMPK; mTORC1; mTORC2
References:
- Corradetti MN et al. (2006) Upstream of the mammalian target of rapamycin: do all roads pass through mTOR? Oncogene. PMID 17041621
- Inoki K et al. (2006) Complexity of the TOR signaling network. Trends Cell Biol. PMID 16516475
- Yang Q et al. (2007) Expanding mTOR signaling. Cell Res. PMID 17680028
- Wullschleger S et al. (2006) TOR signaling in growth and metabolism. Cell. PMID 16469695
- Sancak Y et al. (2009) Rag proteins regulate amino-acid-induced mTORC1 signalling. Biochem Soc Trans. PMID 19143648